Biotin biosynthesis in Desulforudis audaxviator (strain MP104C)

Class: Cofactor biosynthesis

Member: Putative 8-amino-7-oxononanoate synthase, gene bioF (Daud_1326), UniProt B1I4F9, EC 2.3.1.47
  6-carboxyhexanoyl-[ACP] + L-alanine + H(+) = (8S)-8-amino-7-oxononanoate + holo-[ACP] + CO2 [RHEA:42288]
  Cofactors: pyridoxal 5'-phosphate

Sub-pathway: biotin from 7,8-diaminononanoate
Step 2 of 2: Biotin synthase, gene bioB (Daud_1331), UniProt B1I4G4, EC 2.8.1.6
  (4R,5S)-dethiobiotin + (sulfur carrier)-SH + 2 reduced [2Fe-2S]-[ferredoxin] + 2 S-adenosyl-L-methionine = (sulfur carrier)-H + biotin + 2 5'-deoxyadenosine + 2 L-methionine + 2 oxidized [2Fe-2S]-[ferredoxin] [RHEA:22060]
  Cofactors: [4Fe-4S] cluster, [2Fe-2S] cluster
  Evidence for the pathway: by sequence model
